KRTAP10-8 (Homo sapiens): relations recorded in Comparative Toxicogenomics Database
Pathway Commons computed the links between genes from records about chemicals. Many just mean that two genes share a chemical or a treatment in the cited papers.

KRTAP10-8 is affected by CGP 52608 [PMID 28238834]; Resveratrol [PMID 23557933]; aflatoxin B1 [PMID 30157460]; benzo[a]pyrene [PMID 27901495]; valproic acid [PMID 29154799].
KRTAP10-8 is in a complex with RORA.